Transcription factor: Ikzf2 (IKAROS family zinc finger 2)
Species: Mus musculus
Database: TRRUST v2
Content: regulatory links found by sentence-based text mining and checked by hand

Repressed targets (1):
- Rc3h1 (RING CCCH (C3H) domains 1): PMID 25062971

Targets, direction not stated (1):
- Il2 (interleukin 2): PMID 23275607
